MNXR102977: Phospholipase A1 (phosphatidylethanolamine, n-C16:0) (periplasm)

Reaction: hexadecanoate + H(+) + 2-hexadecanoyl-sn-glycero-3-phosphoethanolamine = 1,2-dihexadecanoyl-sn-glycero-3-phosphoethanolamine + H2O
Mass and charge balanced.
Compounds:
- hexadecanoate (MNXM108; chebi:7896), C16H31O2, charge -1, SMILES CCCCCCCCCCCCCCCC(=O)[O-]
- H(+) (MNXM1; mnx:PROTON), H, charge 1, SMILES [H+]
- 2-hexadecanoyl-sn-glycero-3-phosphoethanolamine (MNXM34810; chebi:131743), C21H44NO7P, charge 0, SMILES CCCCCCCCCCCCCCCC(=O)O[C@H](CO)COP(=O)(O)OCCN
- 1,2-dihexadecanoyl-sn-glycero-3-phosphoethanolamine (MNXM32178; chebi:73005), C37H74NO8P, charge 0, SMILES CCCCCCCCCCCCCCCC(=O)OC[C@H](COP(=O)([O-])OCC[NH3+])OC(=O)CCCCCCCCCCCCCCC
- H2O (WATER; mnx:WATER), H2O, charge 0, SMILES [H]O[H]
EC numbers: 3.1.1.32 (phospholipase A1)

The same reaction in each source database:
- BiGG PLIPA1E160: 2-Acyl-sn-glycero-3-phosphoethanolamine (n-C16:0) + H+ + Hexadecanoate (n-C16:0) = H2O H2O + Phosphatidylethanolamine (dihexadecanoyl, n-C16:0)
- BiGG PLIPA1E160pp (Phospholipase A1 (phosphatidylethanolamine, n-C16:0) (periplasm)): 2-Acyl-sn-glycero-3-phosphoethanolamine (n-C16:0) + H+ + Hexadecanoate (n-C16:0) = H2O H2O + Phosphatidylethanolamine (dihexadecanoyl, n-C16:0)
- ModelSEED rxn09133 (Phospholipase A1 (phosphatidylethanolamine, n-C16:0) (periplasm); PLIPA1E160pp; Phospholipase A1 (phosphatidylethanolamine, n-C16:0)): H2O + phosphatidylethanolamine dihexadecanoyl = H+ + Palmitate + 2-Acyl-sn-glycero-3-phosphoethanolamine (n-C16:0)
- ModelSEED rxn30317 (Phospholipase A1 (phosphatidylethanolamine, n-C16:0) (periplasm); PLIPA1E160; Phospholipase A1 (phosphatidylethanolamine, n-C16:0)): H2O + phosphatidylethanolamine dihexadecanoyl = H+ + Palmitate + 2-Acyl-sn-glycero-3-phosphoethanolamine (n-C16:0)
- VMH PLIPA1E160: Water + phosphatidylethanolamine (dihexadecanoyl, n-C16:0) => h + Hexadecanoate (n-C16:0) + 2-Acyl-sn-glycero-3-phosphoethanolamine (n-C16:0)
